Caption: The KEGG pathway of pathways in cancer and small cell lung cancer.
Paper: High GJB2 mRNA expression and its prognostic significance in lung adenocarcinoma: a study based on the TCGA database. Yun Tang, et al. Medicine (Baltimore). 2020 Apr;99(14):e19054. PMC7220691, Figure 3
Pathway figure: KEGG pathway of pathways in cancer and small cell lung cancer
